MNXR178595: RXN66-322.c

Reaction: NAD(P) (MNXM588018) + 7-dehydrocholesterol (MNXM730454) + H2O (WATER) = NAD(P)H (MNXM588019) + O2 (MNXM735438) + lathosterol (MNXM810)
Not balanced or not checked.
Compounds:
- NAD(P) (MNXM588018; seedM:cpd29415)
- 7-dehydrocholesterol (MNXM730454; chebi:17759), C27H44O, charge 0, SMILES CC(C)CCC[C@@H](C)[C@H]1CC[C@H]2C3=CC=C4C[C@@H](O)CC[C@]4(C)[C@H]3CC[C@]12C
- H2O (WATER; mnx:WATER), H2O, charge 0, SMILES [H]O[H]
- NAD(P)H (MNXM588019; seedM:cpd29416)
- O2 (MNXM735438; chebi:15379), O2, charge 0, SMILES O=O
- lathosterol (MNXM810; chebi:17168), C27H46O, charge 0, SMILES CC(C)CCC[C@@H](C)[C@H]1CC[C@H]2C3=CC[C@H]4C[C@@H](O)CC[C@]4(C)[C@H]3CC[C@]12C
EC numbers: 1.14.21.6 (Transferred entry: 1.14.19.20)

The same reaction in each source database:
- ModelSEED rxn28881 (RXN66-322.c): O2 + Lathosterol + NAD(P)H = H2O + Provitamin D3 + NAD(P)
